NOC4 (SGD:S000006348)
Organism: Saccharomyces cerevisiae S288C
Type: Gene Ontology causal activity model

Annotated activities:
- NOC4 acts in ribosomal small subunit biogenesis [mutant phenotype: PMID 12446671]
- NOC4 acts in endonucleolytic cleavage to generate mature 5'-end of SSU-rRNA from (SSU-rRNA, 5.8S rRNA, LSU-rRNA) [mutant phenotype: PMID 15590835]
- NOC4 has no recorded molecular function [no data found: GO_REF:0000015]
- NOC4 acts in endonucleolytic cleavage in 5'-ETS of tricistronic rRNA transcript (SSU-rRNA, 5.8S rRNA, LSU-rRNA) [mutant phenotype: PMID 15590835]
- NOC4 acts in rRNA processing [mutant phenotype: PMID 12446671]
- NOC4 acts in endonucleolytic cleavage in ITS1 to separate SSU-rRNA from 5.8S rRNA and LSU-rRNA from tricistronic rRNA transcript (SSU-rRNA, 5.8S rRNA, LSU-rRNA) [mutant phenotype: PMID 15590835]
Other statements:
- NOC4 (located in cytosol) [direct assay: PMID 22932476]
- NOC4 (located in nucleolus) [direct assay: PMID 12446671]
- NOC4 (located in nucleus) [direct assay: PMID 22932476]
- NOC4 (part of 90S preribosome) [high throughput direct assay: PMID 12150911]
- NOC4 (part of Noc4p-Nop14p complex) [physical interaction: PMID 12446671]
- NOC4 (part of small-subunit processome) [direct assay: PMID 15590835]